MNXR183069: reaction in the MetaNetX namespace

Reaction: D-galactose (MNXM1108176) + a cerebroside (MNXM96917) = Ga2-Cer (MNXM521746) + H2O (WATER)
Not balanced or not checked.
Compounds:
- D-galactose (MNXM1108176; chebi:4139), C6H12O6, charge 0, SMILES OC[C@H]1OC(O)[C@H](O)[C@@H](O)[C@H]1O
- a cerebroside (MNXM96917; metacycM:Cerebrosides), C10H17NO8*2, charge 0, SMILES [*]C(=O)N[C@@H](CO[C@@H]1O[C@H](CO)C(O)[C@H](O)[C@H]1O)[C@@H]([*])O
- Ga2-Cer (MNXM521746; seedM:cpd21634)
- H2O (WATER; mnx:WATER), H2O, charge 0, SMILES [H]O[H]

The same reaction in each source database:
- ModelSEED rxn39604: H2O + Ga2-Cer = Galactose + Cerebroside
